Tricarboxylic acid cycle in Aspergillus fumigatus (strain ATCC MYA-4609 / CBS 101355 / FGSC A1100 / Af293) (Neosartorya fumigata)

Class: Carbohydrate metabolism

Sub-pathway: isocitrate from oxaloacetate
Step 2 of 2: Aconitate hydratase, mitochondrial, gene acoA, UniProt Q4WLN1, EC 4.2.1.3, 4.2.1.-
  citrate = D-threo-isocitrate [RHEA:10336] PMID:23106124
  (2R)-homocitrate = cis-homoaconitate + H2O [RHEA:26101] PMID:23106124
  Cofactors: [4Fe-4S] cluster
  Location: Mitochondrion
  Function: Catalyzes the isomerization of citrate to isocitrate via cis-aconitate, a step in the citric acid cycle. Also catalyzes the reversible dehydration of (R)-homocitrate to cis-homoaconitate, a step in the alpha-aminoadipate pathway for lysine biosynthesis.
